Reaction: L-arginyl-[dinitrogen reductase] (MNXM1090225) + NAD(+) (MNXM8) = N(omega)-alpha-(ADP-D-ribosyl)-L-arginyl-[dinitrogen reductase] (MNXM1090226) + nicotinamide (MNXM216)
Not balanced or not checked.

The same reaction in each source database:
- Rhea: L-arginyl-[dinitrogen reductase] + NAD(+) = N(omega)-alpha-(ADP-D-ribosyl)-L-arginyl-[dinitrogen reductase] + nicotinamide + H(+)

Names: NAD(+)--dinitrogen-reductase ADP-D-ribosyltransferase
EC numbers: 2.4.2.37 (NAD(+)--dinitrogen-reductase ADP-D-ribosyltransferase)
Source identifiers: Rhea 18077
MetaNetX MNXR165927
